Reaction: 5-chloro-5-deoxy-D-ribose [side 1] + H(+) [side 1] + ADP [side 1] + phosphate [side 1] = 5-chloro-5-deoxy-D-ribose [side 2] + ATP [side 1] + H2O [side 1]
Mass and charge balanced. Transport between compartments.
Compounds:
- 5-chloro-5-deoxy-D-ribose (MNXM10294; metacycM:CPD-12671), C5H9ClO4, charge 0, SMILES O=C[C@H](O)[C@H](O)[C@H](O)CCl
- H(+) (MNXM1; mnx:PROTON), H, charge 1, SMILES [H+]
- ADP (MNXM40333; chebi:456216), C10H12N5O10P2, charge -3, SMILES NC1=NC=NC2=C1N=CN2[C@@H]1O[C@H](COP(=O)([O-])OP(=O)([O-])[O-])[C@@H](O)[C@H]1O
- phosphate (MNXM9; chebi:43474), HO4P, charge -2, SMILES [H]OP(=O)([O-])[O-]
- ATP (MNXM3; chebi:30616), C10H12N5O13P3, charge -4, SMILES NC1=NC=NC2=C1N=CN2[C@@H]1O[C@H](COP(=O)([O-])OP(=O)([O-])OP(=O)([O-])[O-])[C@@H](O)[C@H]1O
- H2O (WATER; mnx:WATER), H2O, charge 0, SMILES [H]O[H]

The same reaction in each source database:
- ModelSEED: H2O [inside] + ATP [inside] + 5-chloro-5-deoxy-D-ribose [outside] = ADP [inside] + Phosphate [inside] + H+ [inside] + 5-chloro-5-deoxy-D-ribose [inside]

Names: monosaccharide-transporting ATPase; 3.6.3.17-RXN.ce.metaexp.CPD-12671_CPD-12671; ATP phosphohydrolase (monosaccharide-importing)
EC numbers: 3.6.3.17 (Transferred entry: 7.5.2.8)
Source identifiers: ModelSEED rxn18402
MetaNetX MNXR174724
